pathway: Pantothenate and CoA biosynthesis

ModelSEED model template for mycobacteria. Each reaction is followed by the functional roles that bring it into a model.

CO2 + ALCTT <=> 2 Pyruvate + H+ (rxn00003; conditional)
  requires: acetolactate synthase (EC 2.2.1.6)
NADPH + H+ + ALCTT <=> NADP + 2,3-Dihydroxy-isovalerate (rxn02186; conditional)
  requires: Ketol-acid reductoisomerase (EC 1.1.1.86) OR ketol-acid reductoisomerase (EC 1.1.1.86)
2,3-Dihydroxy-isovalerate => H2O + 3-Methyl-2-oxobutanoate (rxn00898; conditional)
  requires: Dihydroxy-acid dehydratase (EC 4.2.1.9)
H2O + 3-Methyl-2-oxobutanoate + 5-10-Methylenetetrahydrofolate <=> Tetrahydrofolate + 2-Dehydropantoate (rxn00912; conditional)
  requires: 3-methyl-2-oxobutanoate hydroxymethyltransferase (EC 2.1.2.11)
NADP + Pantoate <=> NADPH + H+ + 2-Dehydropantoate (rxn01790; conditional)
  requires: Ketol-acid reductoisomerase (EC 1.1.1.86) OR 2-dehydropantoate 2-reductase (EC 1.1.1.169)
H+ + N-Pantothenoylcysteine <=> CO2 + Pantetheine (rxn02129; conditional)
ATP + Pantetheine <=> ADP + H+ + Phosphopantetheine (rxn02128; conditional)
  requires: pantothenate kinase (EC 2.7.1.33) OR pantetheine kinase (EC 2.7.1.34)
ATP + H+ + Phosphopantetheine <=> PPi + Dephospho-CoA (rxn02175; conditional)
  requires: Phosphopantetheine adenylyltransferase, type II eukaryotic (EC 2.7.7.3) OR Phosphopantetheine adenylyltransferase (EC 2.7.7.3)
ATP + Dephospho-CoA => ADP + CoA + H+ (rxn00100; conditional)
  requires: Dephospho-CoA kinase (EC 2.7.1.24) OR Dephospho-CoA kinase archaeal, predicted (EC 2.7.1.24)
ATP + N-Pantothenoylcysteine <=> ADP + H+ + (R)-4'-Phosphopantothenoyl-L-cysteine (rxn03047; conditional)
  requires: pantothenate kinase (EC 2.7.1.33)
H+ + (R)-4'-Phosphopantothenoyl-L-cysteine => CO2 + Phosphopantetheine (rxn02341; conditional)
  requires: Phosphopantothenoylcysteine synthetase (EC 6.3.2.5) AND Phosphopantothenoylcysteine decarboxylase (EC 4.1.1.36)
H2O + ACP => 2 H+ + Phosphopantetheine + apo-ACP (rxn06022; conditional)
  requires: Acyl carrier protein phosphodiesterase (EC 3.1.4.14)
CoA + apo-ACP <=> Adenosine 3-5-bisphosphate + ACP (rxn06023; conditional)
  requires: Holo-[acyl-carrier protein] synthase (EC 2.7.8.7) OR Holo-[acyl-carrier protein] synthase, alternative (EC 2.7.8.7)
NAD + (R)-3,3-Dimethylmalate <=> NADH + CO2 + 3-Methyl-2-oxobutanoate (rxn00900; conditional)
  requires: dimethylmalate dehydrogenase (EC 1.1.1.84)
NAD + Pantoate <=> NADH + H+ + (R)-4-Dehydropantoate (rxn01789; conditional)
  requires: pantoate 4-dehydrogenase (EC 1.1.1.106)
H2O + NAD + (R)-4-Dehydropantoate <=> NADH + 2 H+ + (R)-3,3-Dimethylmalate (rxn02289; conditional)
H2O + PAN <=> beta-Alanine + Pantoate (rxn01792; conditional)
ATP + Pantoate => ADP + H+ + (R)-4-Phosphopantoate (rxn16217; gapfilling)
ATP + beta-Alanine + (R)-4-Phosphopantoate => PPi + AMP + H+ + 4-phosphopantothenate (rxn16218; gapfilling)
CTP + L-Cysteine + 4-phosphopantothenate => PPi + CMP + H+ + (R)-4'-Phosphopantothenoyl-L-cysteine (rxn09177; conditional)
  requires: Phosphopantothenoylcysteine synthetase (EC 6.3.2.5)
H2O + Pantetheine <=> PAN + Cysteamine (rxn02130; conditional)
ATP + PAN <=> ADP + H+ + 4-phosphopantothenate (rxn12510; conditional)
  requires: Pantothenate kinase type III, CoaX-like (EC 2.7.1.33) OR Pantoate kinase, archaeal (EC 2.7.1.-) OR Pantothenate kinase type II, eukaryotic (EC 2.7.1.33) OR Pantothenate kinase (EC 2.7.1.33) OR pantothenate kinase (EC 2.7.1.33)
ATP + L-Cysteine + 4-phosphopantothenate => PPi + AMP + H+ + (R)-4'-Phosphopantothenoyl-L-cysteine (rxn12512; conditional)
  requires: Phosphopantothenoylcysteine synthetase (EC 6.3.2.5)
H2O + Dephospho-CoA <=> AMP + 2 H+ + Phosphopantetheine (rxn02176; conditional)